Caption: Ceramide biosynthesis pathways (adapted from ref ). Various biosynthetic routes to ceramide are depicted for Cer(d18:1/18:1(9Z)). De novo pathway, salvage pathway, and sphingomyelin hydrolysis are highlighted in purple, orange, and cyan, respectively. Other sources of ceramide include glucocerebrosidase (gray), galactocerebrosidase (green), and ceramide-1-phosphate phosphatase (beige).
Paper: Small Molecule Inhibitors Targeting Biosynthesis of Ceramide, the Central Hub of the Sphingolipid Network. Jan Skácel, et al. J Med Chem. ;64(1):279-297. PMC8023021, F1
Pathway figure: Ceramide biosynthesis pathways (adapted from ref )
